Protein: RIOK1 (RIO kinase 1)
Species: Homo sapiens
Database: PhosphoSitePlus regulatory sites
Protein type: EC 2.7.11.1; KINASE; Kinase, protein; Protein kinase, Ser/Thr (non-receptor); Protein kinase, atypical
UniProt: Q9BRS2

Modified sites with a known effect (2):
- T410 phosphorylation: MEIASQRtKEERSSQ | function: protein stabilization | note: RIOK1 phosphorylation at T410 by CK2 blocks methylation at K411 by SETD7 and stabilizes RIOK1 | PMID 29384474
- K411 monomethylation: EIASQRTkEERSSQD | function: protein degradation; ubiquitination | process: cell growth, inhibited | note: RIOK1 methylation reduces the tumor growth and metastasis in mice model | PMID 29384474
